# ARID3A
Type: protein
Organism: Homo sapiens
Identifier: Q99856
Protein name: AT-rich interactive domain-containing protein 3A

Targets:
1. ARID3A increases the expression of Immunoglobulin delta heavy chain by transcriptional regulation. PMID 16738337
2. ARID3A increases the expression of Immunoglobulin mu heavy chain by transcriptional regulation. PMID 16738337